A biochemical reaction

Equation
(S)-Ureidoglycine + H2O <=> (S)-Ureidoglycolate + Ammonia

Compounds
H2O (C00001, H2O)
Ammonia (C00014, NH3)
(S)-Ureidoglycolate (C00603, C3H6N2O4)
(S)-Ureidoglycine (C02091, C3H7N3O3)

Substrate-product pairs
(S)-Ureidoglycolate / (S)-Ureidoglycine (RC01419)

Pathways
Purine metabolism (map00230)
Metabolic pathways (map01100)
Microbial metabolism in diverse environments (map01120)

Name of this reaction: ureidoglycine aminohydrolase
KEGG reaction R05554
Also called: (S)-ureidoglycine aminohydrolase

Enzymes
(S)-ureidoglycine aminohydrolase (EC 3.5.3.26)

Orthologs
(S)-ureidoglycine aminohydrolase (ylbA, UGHY, K14977): Arabidopsis UGLYAH; E. coli allE

Cross-references
RHEA: 25244
